Defective DPM2 causes CDG-1u

Organism: Homo sapiens
Source: Reactome R-HSA-4719377

Dolichyl-phosphate mannosyltransferase (DPM), a heterotrimeric protein embedded in the endoplasmic reticulum membrane, mediates the transfer of mannose (from cytosolic GDP-mannose) to dolichyl phosphate (DOLP) to form dolichyl-phosphate-mannose (DOLPman). The first subunit of the heterotrimer (DPM1) appears to be the actual catalyst, and the other two subunits (DPM2 and 3) appear to stabilise it (Maeda et al. 2000). Defects in DPM2 can cause congenital disorder of glycosylation 1u (DPM2-CDG, CDG1u; MIM:615042), a multisystem disorder caused by a defect in glycoprotein biosynthesis and characterised by under-glycosylated serum glycoproteins (Barone et al. 2012). CDG type 1 diseases result in a wide variety of clinical features, such as defects in the nervous system development, psychomotor retardation, dysmorphic features, hypotonia, coagulation disorders, and immunodeficiency.
Evidence (PubMed): 10835346, 23109149

Part of: Diseases associated with glycosylation precursor biosynthesis

Steps:

Step 1: Defective DPM2 does not transfer mannose to DOLP to form DOLPman
Failed reaction: it does not take place, and no products form. Normal inputs: GDP-Man [cytosol] + DOLDP [cytoplasmic side of endoplasmic reticulum membrane]
Defective catalyst: DPM1:DPM2 Y23C:DPM3 [endoplasmic reticulum membrane], lacking its normal dolichyl-phosphate beta-D-mannosyltransferase activity (EC 2.4.1.83)
Dolichyl-phosphate mannosyltransferase (DPM), a heterotrimeric protein embedded in the endoplasmic reticulum membrane, mediates the transfer of mannose (from cytosolic GDP-mannose) to dolichyl phosphate (DOLP) to form dolichyl-phosphate-mannose (DOLPman). The first subunit of the heterotrimer (DPM1) appears to be the actual catalyst, and the other two subunits (DPM2 and 3) appear to stabilise it (Maeda et al. 2000). DPM2 is essential for the ER localisation and stable expression of DPM1 and it enhances binding of the substrate dolichyl phosphate (Maeda et al. 1998). Defects in DPM2 can cause congenital disorder of glycosylation 1u (DPM2-CDG, CDG1u; MIM:615042), a multisystem disorder caused by a defect in glycoprotein biosynthesis and characterised by under-glycosylated serum glycoproteins (Barone et al. 2012). CDG type 1 diseases result in a wide variety of clinical features, such as defects in the nervous system development, psychomotor retardation, dysmorphic features, hypotonia, coagulation disorders, and immunodeficiency. One mutation, a tyr23-cys (Y23C) substitution at a highly conserved residue encoding a transmembrane domain, can result in the clinical features of DPM2-CDG (Barone et al. 2012).
Where:
  GDP-Man = GDP-alpha-D-mannose(2-)
  DOLDP = dolichyl diphosphate(3-)
  DPM1:DPM2 Y23C:DPM3 = complex of DPM2 Y23C, DPM1, DPM3
Evidence (PubMed): 10835346, 23109149, 9724629

Genes (3): DPM1, DPM2, DPM3